Sesquiterpenoid and triterpenoid biosynthesis (KEGG pathway; reactions matched in BKMS-react)

- aristolochene synthase (EC 4.2.3.9): (2E,6E)-farnesyl diphosphate = aristolochene + diphosphate
   note: natural substrates
   ids: KEGG R02307; MetaCyc ARISTOLOCHENE-SYNTHASE-RXN; SABIO-RK 2268; BRENDA BR47977
- trichodiene synthase (EC 4.2.3.6): (2E,6E)-farnesyl diphosphate = trichodiene + diphosphate
   note: natural substrates
   ids: KEGG R02306; MetaCyc TRICHODIENE-SYNTHASE-RXN; BRENDA BR48313
- (+)-delta-cadinene synthase (EC 4.2.3.13); (-)-delta-cadinene synthase (EC 4.2.3.97): (2E,6E)-farnesyl diphosphate = (+)-delta-cadinene + diphosphate
   note: natural substrates
   ids: KEGG R02311; MetaCyc 4.6.1.11-RXN,RXN-12832; BRENDA BR48351,BR49934
- vetispiradiene synthase (EC 4.2.3.21): (2E,6E)-farnesyl diphosphate = vetispiradiene + diphosphate
   note: natural substrates
   ids: KEGG R06523; MetaCyc RXN-4823; BRENDA BR48352
- pentalenene synthase (EC 4.2.3.7): (2E,6E)-farnesyl diphosphate = pentalenene + diphosphate
   note: natural substrates
   ids: KEGG R02305; MetaCyc PENTALENENE-SYNTHASE-RXN; BRENDA BR48354
- germacradienol synthase (EC 4.2.3.22): (2E,6E)-farnesyl diphosphate + H2O = (1E,4S,5E,7R)-germacra-1(10),5-dien-11-ol + diphosphate
   note: natural substrates
   ids: KEGG R07647; MetaCyc RXN-8648; SABIO-RK 12222; BRENDA BR48693
- amorpha-4,11-diene synthase (EC 4.2.3.24): (2E,6E)-farnesyl diphosphate = amorpha-4,11-diene + diphosphate
   note: natural substrates
   ids: KEGG R07630; MetaCyc RXN-8046; BRENDA BR48696
- epi-isozizaene synthase (EC 4.2.3.37): (2E,6E)-farnesyl diphosphate = (+)-epi-isozizaene + diphosphate
   note: natural substrates
   ids: KEGG R07830; MetaCyc RXN-9349; BRENDA BR48983
- alpha-bisabolene synthase (EC 4.2.3.38): (2E,6E)-farnesyl diphosphate = (E)-alpha-bisabolene + diphosphate
   note: natural substrates
   ids: KEGG R08370; MetaCyc RXN-8550; BRENDA BR49017
- epi-cedrol synthase (EC 4.2.3.39): (2E,6E)-farnesyl diphosphate + H2O = 8-epi-cedrol + diphosphate
   note: natural substrates
   ids: KEGG R09140; MetaCyc RXN-10004; BRENDA BR49018
- alpha-farnesene synthase (EC 4.2.3.46) [Arabidopsis thaliana TPS02, TPS03]: (2E,6E)-farnesyl diphosphate = (3E,6E)-alpha-farnesene + diphosphate
   note: natural substrates
   ids: KEGG R08696; MetaCyc RXN-8574; SABIO-RK 13255; BRENDA BR49095
- beta-farnesene synthase (EC 4.2.3.47) [Arabidopsis thaliana BS]: (2E,6E)-farnesyl diphosphate = (E)-beta-farnesene + diphosphate
   note: natural substrates
   ids: KEGG R08695; MetaCyc RXN-8422; SABIO-RK 15498; BRENDA BR49217
- farnesyl diphosphatase (EC 3.1.7.6) [Saccharomyces cerevisiae S288C PHO8; Bacillus subtilis subsp. subtilis str. 168 yisP]: (2E,6E)-farnesyl diphosphate + H2O = (2E,6E)-farnesol + diphosphate
   note: natural substrates
   ids: KEGG R08697; MetaCyc RXN-8617; BRENDA BR49326
- S-linalool synthase (EC 4.2.3.25) [Arabidopsis thaliana TPS14]; R-linalool synthase (EC 4.2.3.26); (3S,6E)-nerolidol synthase (EC 4.2.3.48); (3R,6E)-nerolidol synthase (EC 4.2.3.49): (2E,6E)-farnesyl diphosphate + H2O = (3S,6E)-nerolidol + diphosphate
   note: multi-step reaction; natural substrates, multi-step reaction
   ids: KEGG R08374; MetaCyc RXN-11575,RXN-8616; SABIO-RK 14620; BRENDA BR49344,BR49345
- gamma-humulene synthase (EC 4.2.3.56): (2E,6E)-farnesyl diphosphate = gamma-humulene + diphosphate
   note: natural substrates
   ids: KEGG R08540; MetaCyc RXN-8541; SABIO-RK 15508; BRENDA BR49427
- (-)-beta-caryophyllene synthase (EC 4.2.3.57) [Arabidopsis thaliana TPS21]; (+)-beta-caryophyllene synthase (EC 4.2.3.89): (2E,6E)-farnesyl diphosphate = (-)-beta-caryophyllene + diphosphate
   note: natural substrates
   ids: KEGG R08541; MetaCyc RXN-8414; BRENDA BR49428
- longifolene synthase (EC 4.2.3.58): (2E,6E)-farnesyl diphosphate = longifolene + diphosphate
   note: natural substrates
   ids: KEGG R08542; MetaCyc RXN-8540; BRENDA BR49429
- beta-selinene cyclase (EC 4.2.3.66): (2E,6E)-farnesyl diphosphate = beta-selinene + diphosphate
   note: natural substrates
   ids: KEGG R08546; MetaCyc RXN-10685; BRENDA BR49548
- (E,E)-germacrene B synthase (EC 4.2.3.71): (2E,6E)-farnesyl diphosphate = (E,E)-germacrene B + diphosphate
   note: natural substrates
   ids: KEGG R08545; MetaCyc RXN-8553; BRENDA BR49554,BS415845
- valencene synthase (EC 4.2.3.73): (2E,6E)-farnesyl diphosphate = (+)-valencene + diphosphate
   note: natural substrates
   ids: KEGG R08691; MetaCyc RXN-8608; BRENDA BR49556
- (-)-germacrene D synthase (EC 4.2.3.75): (2E,6E)-farnesyl diphosphate = (-)-germacrene D + diphosphate
   note: natural substrates
   ids: KEGG R07648; MetaCyc RXN-8562; BRENDA BR49645
- presqualene diphosphate synthase (EC 2.5.1.103); squalene synthase (EC 2.5.1.21) [Homo sapiens FDFT1; Mus musculus Fdft1; Saccharomyces cerevisiae S288C ERG9; Arabidopsis thaliana SQS1]; 4,4'-diapophytoene synthase (EC 2.5.1.96): 2 (2E,6E)-farnesyl diphosphate = diphosphate + presqualene diphosphate
   note: first step of two-step reaction (R06223, R00702+R02872)   first step of two-step reaction (R07652, R00702+R09793); This reaction is catalyzed by the presqualene diphosphate synthase (SSL-1) enzyme of the green alga |FRAME: TAX-869301|. However, it is also a partial reaction catalyzed by two different enzymes - |FRAME:RXN-13162 "EC 2.5.1.21, squalene synthase"| and |FRAME: RXN-12321 "EC 2.5.1.96, 4,4'-diapophytoene synthase"|. The product, |FRAME: CPD-465|, is only fromed by the presqualene diphosphate synthase of |FRAME: TAX-38881|. In the other two cases, it is never released from the enzyme and is directly converted to the final product, squalene and 4,4'-diapophytoene, respectively.; natural substrates
   ids: KEGG R00702; MetaCyc RXN-12263; SABIO-RK 1080; BRENDA BR49808
- alpha-humulene synthase (EC 4.2.3.104) [Arabidopsis thaliana TPS21]: (2E,6E)-farnesyl diphosphate = alpha-humulene + diphosphate
   note: natural substrates
   ids: KEGG R08373; MetaCyc RXN-8415; BRENDA BR49998
- germacrene-A synthase (EC 4.2.3.23); aristolochene synthase (EC 4.2.3.9): (2E,6E)-farnesyl diphosphate = (+)-(R)-gemacrene A + diphosphate
   note: natural substrates
   ids: KEGG R07649; MetaCyc RXN-11527; SABIO-RK 15408; BRENDA BR50766,BS378383
- tetrahymanol synthase (EC 4.2.1.123): tetrahymanol = squalene + H2O
   note: multi-step reaction; natural substrates, multi-step reaction
   ids: KEGG R02875; MetaCyc RXN-12337; BRENDA BR49622
- squalene monooxygenase (EC 1.14.14.17) [Homo sapiens SQLE; Mus musculus Sqle; Saccharomyces cerevisiae S288C ERG1; Arabidopsis thaliana SQE5, SQE6, SQE4, SQE1, SQE2, SQE3]: squalene + [reduced NADPH-hemoprotein reductase] + O2 = (3S)-2,3-epoxy-2,3-dihydrosqualene + [oxidized NADPH-hemoprotein reductase] + H2O
   note: natural substrates, generic, protein
   ids: KEGG R02874; BRENDA BR40381
- epi-isozizaene 5-monooxygenase (EC 1.14.15.39): (+)-epi-isozizaene + 2 reduced [2Fe-2S] ferredoxin + 2 H+ + O2 = (5S)-albaflavenol + 2 oxidized [2Fe-2S] ferredoxin + H2O
   note: the first step of two-step reaction (see R10072, R08851+R08852)   (R)-form (see R08853+R08854); natural substrates, protein
   ids: KEGG R08851; BRENDA BR48977
- epi-isozizaene 5-monooxygenase (EC 1.14.15.39): (5S)-albaflavenol + 2 reduced [2Fe-2S] ferredoxin + 2 H+ + O2 = albaflavenone + 2 oxidized [2Fe-2S] ferredoxin + 2 H2O
   note: the second step of two-step reaction (see R10072, R08851+R08852)   (R)-form (see R08853+R08854); natural substrates, protein
   ids: KEGG R08852; BRENDA BR48978
- epi-isozizaene 5-monooxygenase (EC 1.14.15.39): (+)-epi-isozizaene + 2 reduced [2Fe-2S] ferredoxin + 2 H+ + O2 = (5R)-albaflavenol + 2 oxidized [2Fe-2S] ferredoxin + H2O
   note: the first step of two-step reaction (see R10072, R08853+R08854)   (S)-form (see R08851+R08852); natural substrates, protein
   ids: KEGG R08853; BRENDA BR48979
- epi-isozizaene 5-monooxygenase (EC 1.14.15.39): (5R)-albaflavenol + 2 reduced [2Fe-2S] ferredoxin + 2 H+ + O2 = albaflavenone + 2 oxidized [2Fe-2S] ferredoxin + 2 H2O
   note: the second step of two-step reaction (see R10072, R08853+R08854)   (S)-form (see R08851+R08852); natural substrates, protein
   ids: KEGG R08854; BRENDA BR48980
- no enzyme assigned: 2 delta-Cadinene <=> Gossypol
   note: multi-step reaction   incomplete reaction; natural substrates, multi-step reaction
   ids: KEGG R08371
- no enzyme assigned: Aristolochene <=> PR-toxin
   note: multi-step reaction   incomplete reaction; natural substrates, multi-step reaction
   ids: KEGG R03798
- no enzyme assigned: Trichodiene <=> Nivalenol
   note: multi-step reaction   incomplete reaction; natural substrates, multi-step reaction
   ids: KEGG R03740
- farnesol 2-isomerase (EC 5.2.1.9): (2E,6E)-farnesol = (2Z,6E)-farnesol
   note: natural substrates
   ids: KEGG R03265; MetaCyc FARNESOL-2-ISOMERASE-RXN; BRENDA BR218
- no enzyme assigned; presqualene diphosphate synthase (EC 2.5.1.103); squalene synthase (EC 2.5.1.21) [Homo sapiens FDFT1; Mus musculus Fdft1; Saccharomyces cerevisiae S288C ERG9; Arabidopsis thaliana SQS1]; Botryococcus squalene synthase (EC 1.3.1.96); botryococcene synthase (EC 1.3.1.97): presqualene diphosphate + NADPH + H+ = squalene + diphosphate + NADP+
   note: second step of two-step reaction (R06223, R00702+R02872)   following after R00702; This reaction is part of the overall reaction (see |FRAME:RXN-13162| catalyzed by squalene synthase which occurs in two steps:  1) |FRAME:RXN-12263|  2) presqualene diphosphate + NADPH = squalene + diphosphate + NADP (this reaction); natural substrates
   ids: KEGG R02872; MetaCyc RXN-13724,RXN66-281; BRENDA BR48481
- squalene-hopene cyclase (EC 5.4.99.17): squalene = hop-22(29)-ene
   note: natural substrates
   ids: KEGG R07322; MetaCyc 5.4.99.17-RXN; SABIO-RK 6685; BRENDA BR40504,BS380305
- squalene-hopanol cyclase (EC 4.2.1.129); squalene-hopene cyclase (EC 5.4.99.17): squalene + H2O = hopan-22-ol
   note: natural substrates
   ids: KEGG R07323; MetaCyc RXN-4961; SABIO-RK 6686; BRENDA BR40505
- germanicol synthase (EC 5.4.99.34) [Arabidopsis thaliana LUP1]; beta-amyrin synthase (EC 5.4.99.39) [Arabidopsis thaliana LUP1, LUP2, BAS]; alpha-amyrin synthase (EC 5.4.99.40) [Arabidopsis thaliana LUP2]; lupeol synthase (EC 5.4.99.41) [Arabidopsis thaliana LUP1, LUP2]: (3S)-2,3-epoxy-2,3-dihydrosqualene = beta-amyrin
   note: natural substrates
   ids: KEGG R06469; MetaCyc RXN-7570; BRENDA BR48944
- germanicol synthase (EC 5.4.99.34) [Arabidopsis thaliana LUP1]; alpha-amyrin synthase (EC 5.4.99.40) [Arabidopsis thaliana LUP2]; lupeol synthase (EC 5.4.99.41) [Arabidopsis thaliana LUP1, LUP2]: (3S)-2,3-epoxy-2,3-dihydrosqualene = lupeol
   note: natural substrates
   ids: KEGG R06466; MetaCyc RXN-111; BRENDA BR48947
- alpha-amyrin synthase (EC 5.4.99.40) [Arabidopsis thaliana LUP2]: (3S)-2,3-epoxy-2,3-dihydrosqualene = alpha-amyrin
   note: natural substrates
   ids: KEGG R06471; MetaCyc RXN-8434; BRENDA BR49652
Gene names in square brackets are Swiss-Prot proteins with that EC number.